Reaction: 18:1-16:1-MGDG = 1-(9Z-octadecenoyl)-2-hexadecanoyl-3-beta-D-galactosyl-sn-glycerol
Not balanced or not checked.
Compounds:
- 18:1-16:1-MGDG (MNXM7971; chebi:191330), C43H78O10, charge 0, SMILES CCCCCCCC/C=C\CCCCCCCC(=O)OC[C@H](CO[C@@H]1O[C@H](CO)[C@H](O)[C@H](O)[C@H]1O)OC(=O)CCCCC/C=C\CCCCCCCC
- 1-(9Z-octadecenoyl)-2-hexadecanoyl-3-beta-D-galactosyl-sn-glycerol (MNXM9557; chebi:90507), C43H80O10, charge 0, SMILES CCCCCCCC/C=C\CCCCCCCC(=O)OC[C@H](CO[C@@H]1O[C@H](CO)[C@H](O)[C@H](O)[C@H]1O)OC(=O)CCCCCCCCCCCCCCC

The same reaction in each source database:
- ModelSEED: 1-(9Z-octadecenoyl)-2-hexadecanoyl-3-O-beta-D-galactosyl-sn-glycerol = 2 H+ + 1-(9Z-octadecenoyl)-2-(7Z-hexadecenoyl)-3-O-beta-D-galactosyl-sn-glycerol,

Names: RXN-1728.c; RXN-1728.d
EC numbers: 1.14.99.-
Source identifiers: ModelSEED rxn23728, ModelSEED rxn23729
MetaNetX MNXR176727
